Signaling pathway involved in intact or papain-hydrolyzed glycomacropeptide modulation on RAW 264.7 macrophage response to lipopolysaccharide or hydrogen peroxide
Glycomacropeptide Bioactivity and Health: A Review Highlighting Action Mechanisms and Signaling Pathways. Laura Elena Córdova-Dávalos, et al. Nutrients. 2019 Mar;11(3):598. PMC6471465, F6

Signaling pathway involved in intact or papain-hydrolyzed glycomacropeptide modulation on RAW 264.7 macrophage response to lipopolysaccharide or hydrogen peroxide. (A) Glycomacropeptide (GMP) and a papain-hydrolyzed GMP (GMPH) downregulate pro-inflammatory response of RAW 264.7 macrophages induced by lipopolysaccharide (LPS). GMPH is able to bind LPS and to suppress LPS binding to the macrophage surface. GMPH diminishes the increase in myeloid differentiation primary response protein (MyD88) messenger RNA (mRNA) expression levels, inhibits phosphorylation and degradation of inhibitor of κBα (IκBα) and phosphorylation of kinase of IκB α/β (IKKα/β), and blocks p65 nuclear translocation in part by suppressing protein kinase B (Akt) phosphorylation. Additionally, it inhibits the phosphorylation of p-38, extracellular-signal-regulated protein kinase (ERK), and c-Jun N-terminal kinase (JNK) induced by LPS. GMP decreases MyD88 mRNA expression levels, p65 nuclear translocation, and phosphorylation and degradation of IκBα. Discontinuous lines indicate a minor effect. (B) GMPH has antioxidant activity on hydrogen peroxide (H2O2)-stressed macrophages RAW 264.7. GMPH blocks the inhibition of nuclear translocation of the nuclear factor erythroid 2-related factor 2 (Nrf2) induced by H2O2, and, as a consequence, increases heme oxygenase-1 (HO-1) expression. TLR4, Toll-like receptor 4; P, phosphate group; TNF-α, tumor necrosis factor-α; IL-1β, interleukin-1β; iNOS, inducible nitric oxide synthase; COX-2, cyclooxygenase-2; PLA2, phospholipase A2; Keap-1, kelch like E3 ubiquitin ligase complex-associated protein-1; ARE, antioxidant response element.

Possible Homo sapiens genes, matched automatically to the figure's text: TLR4, MYD88, KEAP1
Possible Mus musculus genes, matched automatically to the figure's text: Myd88, Keap1, 106821731
